One subsystem of González-Domenech2012_MetabolicNetwork_iCG230 (BioModels MODEL1110130001), a genome-scale metabolic model of Blattabacterium cuenoti: 3 reactions and 3 genes.

1. phosphoglycerate dehydrogenase, EC 1.1.1.95
   3-Phospho-D-glycerate + Nicotinamide adenine dinucleotide_C21H26N7O14P2 ⇌ 3-Phosphohydroxypyruvate + H+_H + Nicotinamide adenine dinucleotide - reduced_C21H27N7O14P2  (cytosol)
   Genes: BPLAN_357
   Evidence: PMID 19880743

2. phosphoserine transaminase, EC 2.6.1.52
   3-Phosphohydroxypyruvate + L-Glutamate_C5H8NO4 ⇌ 2-Oxoglutarate + O-Phospho-L-serine_C3H6NO6P  (cytosol)
   Genes: (BPLAN_212) or (BPLAN_490)
   Evidence: PMID 19880743

3. phosphoserine phosphatase (L-serine), EC 3.1.3.3
   H2O_H2O + O-Phospho-L-serine_C3H6NO6P → Phosphate_HO4P + L-Serine_C3H7NO3  (cytosol)

Genes: BPLAN_357, BPLAN_212, BPLAN_490

Subsystem: Glycine and Serine Metabolism